References for The Inositol-phosphate-actuated Nanopore (InsP-NP) Family (TC 1.D.86)
============================================================

Lu, Q., Q. Tang, Z. Chen, S. Zhao, G. Qing, and T. Sun. (2017). Developing an Inositol-Phosphate-Actuated Nanochannel System by Mimicking Biological Calcium Ion Channels. ACS Appl Mater Interfaces 9: 32554-32564.